ZDB-PUB-180503-9 retina regeneration
GO-CAM causal activity model. Organism: Danio rerio.
Gene products: ascl1a, foxn4, gli1, gli3, lin28ab, zic2b

Activities in causal order:
1. DNA-binding transcription factor activity, RNA polymerase II-specific, enabled by gli1 [PMID 29719254]
   input: ascl1a [PMID 29719254]
   occurs in: chromatin [PMID 29719254]
   part of: positive regulation of transcription by RNA polymerase II (input ascl1a) [PMID 29719254]

2. DNA-binding transcription factor activity, RNA polymerase II-specific, enabled by gli1 [PMID 29719254]
   input: lin28ab [PMID 29719254]
   occurs in: chromatin [PMID 29719254]
   part of: positive regulation of transcription by RNA polymerase II (input lin28ab) [PMID 29719254]

3. DNA-binding transcription factor activity, RNA polymerase II-specific, enabled by gli1 [PMID 29719254]
   input: zic2b [PMID 29719254]
   occurs in: chromatin [PMID 29719254]
   part of: positive regulation of transcription by RNA polymerase II (input zic2b) [PMID 29719254]

4. DNA-binding transcription factor activity, RNA polymerase II-specific, enabled by gli1 [PMID 29719254]
   input: foxn4 [PMID 29719254]
   occurs in: chromatin [PMID 29719254]
   part of: positive regulation of transcription by RNA polymerase II (input foxn4) [PMID 29719254]

5. DNA-binding transcription factor activity, RNA polymerase II-specific, enabled by gli3 [PMID 29719254]
   input: zic2b [PMID 29719254]
   occurs in: chromatin [PMID 29719254]
   part of: negative regulation of transcription by RNA polymerase II (input zic2b) [PMID 29719254]

6. DNA-binding transcription factor activity, RNA polymerase II-specific, enabled by gli3 [PMID 29719254]
   input: foxn4 [PMID 29719254]
   occurs in: chromatin [PMID 29719254]
   part of: negative regulation of transcription by RNA polymerase II (input foxn4) [PMID 29719254]

7. DNA-binding transcription factor activity, RNA polymerase II-specific, enabled by gli3 [PMID 29719254]
   input: ascl1a [PMID 29719254]
   occurs in: chromatin [PMID 29719254]
   part of: negative regulation of transcription by RNA polymerase II (input ascl1a) [PMID 29719254]

8. DNA-binding transcription factor activity, RNA polymerase II-specific, enabled by gli3 [PMID 29719254]
   input: lin28ab [PMID 29719254]
   occurs in: chromatin [PMID 29719254]
   part of: negative regulation of transcription by RNA polymerase II (input lin28ab) [PMID 29719254]

9. activity of zic2b [PMID 29719254]
   is causally upstream of or within step 10 (cell population proliferation) [PMID 29719254]

10. cell population proliferation
   occurs in: Muller cell [PMID 29719254]
   part of: tissue regeneration (occurs in retina)